Chlorine
Sus scrofa, Comparative Toxicogenomics Database, MeSH D002713

Chlorine results in increased expression of mRNA:
- CCL2, CCR1, CXCL8, FOS, ICAM1, IL1B, IL1R1, IL6, SELE, TNFRSF12A (PMID 22533443)

Chlorine results in decreased expression of mRNA:
- ALOX12, FGFR2, IL1A (PMID 22533443)

Chlorine results in increased expression of protein:
- EDN1 (PMID 16625121)

Effects on cell and tissue processes:
- Chlorine results in increased leukocyte migration involved in inflammatory response, in Lung (PMID 33929275)
- Chlorine affects regulation of interleukin-1 alpha production, in Abdomen, Skin (PMID 22533443)
- Chlorine affects regulation of interleukin-1 beta production, in Abdomen, Skin (PMID 22533443)
- Chlorine affects regulation of interleukin-6 production, in Abdomen, Skin (PMID 22533443)
- Chlorine affects regulation of signal transduction, in Abdomen, Skin (PMID 22533443)
